AMP biosynthesis via salvage pathway in Thermosipho melanesiensis (strain DSM 12029 / CIP 104789 / BI429)

Class: Purine metabolism

Sub-pathway: AMP from ADP
Step 1 of 1: Adenylate kinase, gene adk (Tmel_0974), UniProt A6LLN4, EC 2.7.4.3
  AMP + ATP = 2 ADP [RHEA:12973]
  Location: Cytoplasm
  Evidence for the pathway: by sequence model

Sub-pathway: AMP from adenine
Step 1 of 1: Adenine phosphoribosyltransferase, gene apt (Tmel_1842), UniProt A6LP26, EC 2.4.2.7
  AMP + diphosphate = 5-phospho-alpha-D-ribose 1-diphosphate + adenine [RHEA:16609]
  Location: Cytoplasm
  Evidence for the pathway: by sequence model
